benzo(a)pyrene 7,8-dihydrodiol
Cricetulus griseus, Comparative Toxicogenomics Database, MeSH C017228

Benzo(a)pyrene 7,8-dihydrodiol results in increased mutagenesis of gene:
- HPRT1 (PMID 17525473)
